MOGAT1: innate immunity interactions
Curated in InnateDB. Organism: Homo sapiens.

- MOGAT1 interacts with POLR2F (transcriptional regulation; MOGAT1 dna). chromatin immunoprecipitation assay, lymphocyte, Burkitt lymphoma cell line, PMID 23994473